CC2D1A: innate immunity interactions
Curated in InnateDB. Organism: Homo sapiens.

- Complex of 3 interactors (physical association). anti tag coimmunoprecipitation, epithelial cell, embryonic kidney cell line, PMID 22833682
- Mavs interacts with CC2D1A (physical association). anti tag coimmunoprecipitation, epithelial cell, embryonic kidney cell line, PMID 22833682